LMBRD1: pathway-derived functional interactions
Reactome functional interaction network. Organism: Homo sapiens.

- LMBRD1 is functionally linked, without direction, to [same complex] ABCD4.